MNXR144865: Triacylglycerol lipase, yeast-specific

Reaction: 2 decanoate (MNXM1043) + 27 hexadecanoate (MNXM108) + 9 octadecadienoate (n-C18:2) (MNXM146422) + 5 octadecanoate (MNXM236) + 10 tetradecanoate (MNXM314) + 6 dodecanoate (MNXM402) + 24 octadecenoate (MNXM65309) + 17 hexadecenoate (MNXM900) + 1,2-Diacylglycerol, yeast-specific (MNXM90149) = Triglyceride (MNXM732994) + 100 H2O (WATER)
Not balanced or not checked.
Compounds:
- decanoate (MNXM1043; chebi:27689), C10H19O2, charge -1, SMILES CCCCCCCCCC(=O)[O-]
- hexadecanoate (MNXM108; chebi:7896), C16H31O2, charge -1, SMILES CCCCCCCCCCCCCCCC(=O)[O-]
- octadecadienoate (n-C18:2) (MNXM146422; seedM:cpd16888)
- octadecanoate (MNXM236; chebi:25629), C18H35O2, charge -1, SMILES CCCCCCCCCCCCCCCCCC(=O)[O-]
- tetradecanoate (MNXM314; chebi:30807), C14H27O2, charge -1, SMILES CCCCCCCCCCCCCC(=O)[O-]
- dodecanoate (MNXM402; chebi:18262), C12H23O2, charge -1, SMILES CCCCCCCCCCCC(=O)[O-]
- octadecenoate (MNXM65309; chebi:78049), CO2*, charge -1, SMILES [*]C(=O)[O-]
- hexadecenoate (MNXM900; seedM:cpd15237)
- 1,2-Diacylglycerol, yeast-specific (MNXM90149; seedM:cpd15192)
- Triglyceride (MNXM732994; seedM:cpd11677), C6H5O6*3, charge 0, SMILES [*]C(=O)OCC(COC([*])=O)OC([*])=O
- H2O (WATER; mnx:WATER), H2O, charge 0, SMILES [H]O[H]

The same reaction in each source database:
- ModelSEED rxn13401 (Triacylglycerol lipase, yeast-specific; TAGL_SC): H2O + 0.01 Triglyceride = 0.27 Palmitate + 0.05 ocdca + 0.02 Decanoate + 0.06 ddca + 0.1 Myristic acid + 0.01 1,2-Diacylglycerol, yeast-specific + 0.17 hexadecenoate + 0.24 octadecenoate + 0.09 octadecadienoate (n-C18:2)
